Subunit: SPINT1
Organism: Homo sapiens

Complexes listed under this subunit:
1. SPINT1 x2 [PDB; PDB:5ezd]